GMP biosynthesis in Methanococcus maripaludis (strain C5 / ATCC BAA-1333)

Class: Purine metabolism

Sub-pathway: GMP from XMP (L-Gln route)
Step 1 of 1: GMP synthase [glutamine-hydrolyzing] subunit A, gene guaAA (MmarC5_0133), UniProt A4FW79, EC 6.3.5.2
  XMP + L-glutamine + ATP + H2O = GMP + L-glutamate + AMP + diphosphate + 2 H(+) [RHEA:11680]
  Evidence for the pathway: by sequence model
